MNXR179062: TRANS-RXNBWI-115420.ce

Reaction: polyamine macromolecule (MNXM77597) [side 1] = polyamine macromolecule (MNXM77597) [side 2]
Mass and charge balanced. Transport between compartments.

The same reaction in each source database:
- ModelSEED rxn29878 (TRANS-RXNBWI-115420.ce): Polyamines [outside] = Polyamines [inside]
